superpathway of menaquinol-13 biosynthesis

Source: MetaCyc pathway diagram

Processes:
1. chorismate <=> isochorismate
   catalysed by: VibC; MenF; MenF (needs or is activated by Mg2+) (inhibited by L-dithiothreitol, 2-mercaptoethanol, N-ethylmaleimide); isochorismate synthase; DhbC; PchA; EntC; isochorismate synthase [chloroplast]; salicylate synthase
2. 2-oxoglutarate + isochorismate + H+ => 2-succinyl-5-enolpyruvoyl-6-hydroxy-3-cyclohexene-1-carboxylate + CO2
   catalysed by: MenD (needs or is activated by Mg2+, Mn2+, thiamine diphosphate) (inhibited by tetrahydrothiamine diphosphate); MenD; 2-succinyl-5-enolpyruvyl-6-hydroxy-3-cyclohexene-1-carboxylate synthase; AT1G68890 [chloroplast]
3. 2-succinyl-5-enolpyruvoyl-6-hydroxy-3-cyclohexene-1-carboxylate => (1R,6R)-6-hydroxy-2-succinylcyclohexa-2,4-diene-1-carboxylate + pyruvate
   catalysed by: AT1G68890 [chloroplast]; MenH
4. (1R,6R)-6-hydroxy-2-succinylcyclohexa-2,4-diene-1-carboxylate => H2O + 2-succinylbenzoate
   catalysed by: MenC; AT1G68890 [chloroplast]; O-succinylbenzoate synthase
5. coenzyme A + ATP + 2-succinylbenzoate => diphosphate + 4-(2'-carboxyphenyl)-4-oxobutyryl-CoA + AMP
   catalysed by: MenE; MenE (needs or is activated by Mg2+) (inhibited by Fe2+, Hg2+, diethylpyrocarbonate); O-succinylbenzoate-CoA ligase
6. H+ + 4-(2'-carboxyphenyl)-4-oxobutyryl-CoA => H2O + 1,4-dihydroxy-2-naphthoyl-CoA
   catalysed by: MenB; MenB (needs or is activated by hydrogencarbonate) (inhibited by nitrate, 1,4-dihydroxy-2-naphthoyl-CoA)
7. H2O + 1,4-dihydroxy-2-naphthoyl-CoA => H+ + coenzyme A + 2-carboxy-1,4-naphthoquinol
   catalysed by: 1,4-dihydroxy-2-naphthoyl-CoA hydrolase; DHNA-CoA thioesterase [peroxisome]; MenI; AT1G68890 [chloroplast]
8. IPP + (2E,6E)-farnesyl diphosphate => diphosphate + all-trans-tridecaprenyl diphosphate
9. H+ + all-trans-tridecaprenyl diphosphate + 2-carboxy-1,4-naphthoquinol => CO2 + DMKH2-13 + diphosphate
10. SAM + DMKH2-13 => H+ + SAH + menaquinol-13

Identifier: PWY-5899
